pyrimidine deoxyribonucleotide phosphorylation

Organisms with evidence: Escherichia coli str. K-12 substr. MG1655, Homo sapiens, Saccharomyces cerevisiae, Arabidopsis thaliana, Mycobacterium tuberculosis H37Rv, Halobacterium salinarum, Mycoplasmoides pneumoniae M129
Source: MetaCyc

Identifier: PWY-7197
Pathway class: Metabolic Clusters; Pyrimidine Nucleotide Salvage
Part of: superpathway of pyrimidine deoxyribonucleoside salvage
Expected taxonomic range: Eukaryota; Bacteria; Archaea

Reaction steps:
1. ATP + dTMP => ADP + dTDP (EC 2.7.4.12, 2.7.4.13, 2.7.4.9; DTMPKI-RXN)
   enzyme: dTMP kinase [Escherichia coli], encoded by tmk (b1098); cofactors: Mg2+; inhibited by ammonium, 5-iodo-2'-dUMP (competitive), dCTP, ATP, dTTP, K+, dUMP (competitive), Na+; located in cytosol
   enzyme: thymidylate kinase [Homo sapiens], encoded by DTYMK (P23919)
   enzyme: thymidylate kinase [Saccharomyces cerevisiae], encoded by CDC8 (YJR057W)
   enzyme: thymidylate kinase [Arabidopsis thaliana], encoded by TMPK (At5g59440); located in cytosol, mitochondrial lumen
   enzyme: dTMP kinase [Mycobacterium tuberculosis], encoded by tmk (Rv3247c); cofactors: Mg2+; inhibited by 3'-azido-3'-deoxythymidine 5'-phosphate (competitive)
2. ATP + dTDP => ADP + dTTP (EC 2.7.4.6; DTDPKIN-RXN)
   enzyme: dTDP kinase [Escherichia coli], encoded by adk (b0474), ndk (b2518); located in cytosol
   enzyme: dTDP kinase [Homo sapiens], encoded by NME1 (P15531) + NME2 (P22392)
   enzyme: dTDP kinase [Halobacterium salinarum], encoded by ndk (VNG_1160G); cofactors: Mg2+
   enzyme: dTDP kinase [Arabidopsis thaliana], encoded by NDPK1 (At4g09320)
   enzyme: dTDP kinase [Saccharomyces cerevisiae], encoded by YNK1 (YKL067W)
3. ATP + dCMP => ADP + dCDP (EC 2.7.4.25, 2.7.4.14, 2.7.4.13; RXN-7913)
   enzyme: dCMP kinase [Mycoplasma pneumoniae], encoded by cmk (MPN_476)
   enzyme: dCMP kinase [Homo sapiens], encoded by CMPK1 (P30085)
   enzyme: dCMP kinase [Arabidopsis thaliana], encoded by PYR6 (At5g26667)
   enzyme: dCMP kinase [Escherichia coli], encoded by cmk (b0910); located in cytosol
4. ATP + dCDP => ADP + dCTP (EC 2.7.4.6; DCDPKIN-RXN)
   enzyme: dCDP kinase [Escherichia coli], encoded by adk (b0474), ndk (b2518); located in cytosol
   enzyme: dCDP kinase [Saccharomyces cerevisiae], encoded by YNK1 (YKL067W)
   enzyme: dCDP kinase [Homo sapiens], encoded by NME1 (P15531) + NME2 (P22392)
   enzyme: dCDP kinase [Arabidopsis thaliana], encoded by NDPK1 (At4g09320)

Genes (13): tmk, DTYMK, CDC8, TMPK, adk, NME1, NME2, ndk, NDPK1, YNK1, cmk, CMPK1, PYR6
